CD83 (Homo sapiens): relations recorded in Comparative Toxicogenomics Database
This database curates links between chemicals and genes. Its gene-to-gene pairs are inferred by rule, often only because both genes are linked to the same chemical, so the cited papers may not show a direct effect.

CD83 has its expression controlled by CD40LG [PMID 15454112]; CSF2 [PMID 15454112, 25725100]; ESR2 [PMID 20404318]; IFNG [PMID 11924914]; IL4; INS [PMID 28628672]; NAT10 [PMID 35877022]; TNF [PMID 16099135].
CD83 is affected by (-)-demecolcine [PMID 23649840]; (1->3)-beta-D-glucan [PMID 17698565]; 1,10-phenanthroline [PMID 19641517]; 1-chloro-2,4-dinitrobenzene [PMID 17636246, 28941582]; 1-fluoro-2,4-dinitrobenzene [PMID 21362464]; 17beta-estradiol [PMID 14699072, 20404318, 31614463]; 17beta-hydroxy-5alpha-androstan-3-one [PMID 17254854]; 2,2',4,4'-Tetrabromodiphenyl ether [PMID 19095052]; 2,2',5,5'-tetrachlorobiphenyl [PMID 36804509]; 2,3,7,8-tetrachlorodibenzodioxine [PMID 27783115]; 2-palmitoylglycerol [PMID 37199045]; 3-isobutyl-1-methyl-7H-xanthine [PMID 28628672]; 4,4'-sulfonyldiphenol [PMID 31601247]; 9-cis-retinoic acid [PMID 17475839]; Arsenic [PMID 16835338]; BAY11-7085 [PMID 17636246]; Delta(9)-tetrahydrocannabinol [PMID 32103029]; Lasiocarpine [PMID 32234424]; N(alpha)-methyl-L-tryptophan [PMID 31054353]; S-(1,2-dichlorovinyl)-L-cysteine [PMID 35811015]; SB 203580 [PMID 17698565]; Vincristine [PMID 23649840]; acrolein [PMID 32699268]; aflatoxin B1 [PMID 22100608, 32234424]; aldehyde [PMID 25014914].
CD83 is affected by all-trans-retinoic acid [PMID 15454112, 33167477]; alpha-pinene [PMID 32699268]; alternariol [PMID 26341179]; aluminium hydroxide [PMID 11160013]; aripiprazole [PMID 31476115]; atorvastatin [PMID 16387846]; atrazine [PMID 22378314]; benzo[a]pyrene [PMID 11884429, 22316170, 26238291, 32234424]; betamethasone valerate [PMID 15940147]; bisphenol A [PMID 28628672, 31601247]; bisphenol F [PMID 31601247]; butanal [PMID 26079696]; carbamazepine [PMID 25979313]; casticin [PMID 27862857]; chlorpyrifos [PMID 23994500]; cinnamaldehyde [PMID 27196738]; cisplatin [PMID 27392435, 27594783]; cobalt dichloride [PMID 16099135]; copper(II) sulfate [PMID 16099135, 19549813]; cyclosporin A [PMID 25562108]; dexamethasone [PMID 28463086, 28628672]; disodium selenite [PMID 18175754]; entinostat [PMID 27188386]; exemestane [PMID 17254854]; formaldehyde [PMID 23649840].
CD83 is affected by helenalin [PMID 15894585]; indole-3-methanol [PMID 27783115]; indometacin [PMID 28628672]; lamivudine [PMID 15784690]; lead(0) [PMID 28903495]; leflunomide [PMID 28988120]; lipopolysaccharide [PMID 11884429, 16299289, 17698565, 21362464, 25725100, 33049506 and 1 more]; lupane [PMID 16388738]; methotrexate [PMID 17696278]; methylisothiazolinone [PMID 31629900]; muramyl dipeptide [PMID 16299289]; nickel atom [PMID 23195993, 24768652, 25583101]; nickel sulfate [PMID 16099135, 16780908, 17636246, 21697260, 25673294]; o-anisidine [PMID 28089782]; ozone [PMID 31476115, 32699268]; pentanal [PMID 26079696]; phenanthridone [PMID 17579050]; phorbol 13-acetate 12-myristate [PMID 31068361]; poly(I:C) [PMID 17698565]; polysaccharide [PMID 15894585]; progesterone [PMID 18037150]; propanal [PMID 26079696]; quercetin [PMID 21632981]; resorcinol [PMID 21697260]; silicon dioxide [PMID 19073995, 22300531, 23806026, 25351596].
CD83 is affected by silver molecular entity [PMID 29703973]; simvastatin [PMID 16387846]; sodium arsenite [PMID 29301061, 29361514, 34032870]; sulforaphane [PMID 31838189]; sunitinib [PMID 31533062]; toluene [PMID 28245982]; trichostatin A [PMID 24935251]; troglitazone [PMID 19140230]; valproic acid [PMID 19101580, 23179753, 24935251, 25979313, 27188386]; volatile organic compound [PMID 32699268]; zidovudine [PMID 15784690]; zoledronic acid [PMID 24714768].